MNXR196573: 5-carboxy-2-hydroxymuconate-6-semialdehyde decarboxylase

Reaction: 2-hydroxy-5-carboxymuconate-6-semialdehyde (MNXM1369704) + H(+) (MNXM1) = 2-Hydroxymuconic semialdehyde (MNXM1370982) + CO2 (MNXM13)
Mass and charge balanced.
Compounds:
- 2-hydroxy-5-carboxymuconate-6-semialdehyde (MNXM1369704; seedM:cpd23103), C7H4O6, charge -2, SMILES O=CC(C=CC(=O)C(=O)[O-])C(=O)[O-]
- H(+) (MNXM1; mnx:PROTON), H, charge 1, SMILES [H+]
- 2-Hydroxymuconic semialdehyde (MNXM1370982; seedM:cpd00518), C6H5O4, charge -1, SMILES O=CCC=CC(=O)C(=O)[O-]
- CO2 (MNXM13; chebi:16526), CO2, charge 0, SMILES O=C=O

The same reaction in each source database:
- ModelSEED rxn21190 (5-carboxy-2-hydroxymuconate-6-semialdehyde decarboxylase; RXN-10883.c): H+ + 2-hydroxy-5-carboxymuconate-6-semialdehyde = CO2 + 2-Hydroxymuconic semialdehyde
- ModelSEED rxn45480: H+ + (2Z,4Z)-2-hydroxy-5-carboxymuconate-6-semialdehyde = CO2 + 2-Hydroxymuconic semialdehyde
